Text mining of the figure suggests these Homo sapiens genes: C5, C6, C3

Caption: A simplified view of global primary metabolism is highlighted in yellow, with various branches that may be engineered to produce specific molecules of interest highlighted in the outer brown area. Co-products may be harvested alongside plant cell wall biomass, which is broken down as a monosaccharide feedstock for downstream microbial fermentative processes. Platform chemicals encompass many diverse molecules that span across all of primary metabolism; however, here we have only highlighted the example of muconic acid that may be engineered from various intermediates of the shikimate pathway. Many secondary metabolites derived from phenylpropanoids or amino acids are involved in plant disease resistance as biopesticides and may confer relevant agricultural traits.
Paper: Towards a sustainable bio-based economy: Redirecting primary metabolism to new products with plant synthetic biology. Patrick M. Shih. Plant Sci. 2018 Aug;273:84-91. PMC6005202, F2
Pathway figure: Towards a sustainable bio-based economy: Redirecting primary metabolism to new products with plant synthetic biology
